an N(3)-methyl-2'-deoxycytidine in double-stranded DNA (cpd42655) in ModelSEED biochemistry

Consumed in:
- H2O + an N(3)-methyl-2'-deoxycytidine in double-stranded DNA <=> H+ + N3-methylcytosine + a 2'-deoxyribose 5'-phosphate in double-stranded DNA (rxn53932)
- O2 + 2-Oxoglutarate + an N(3)-methyl-2'-deoxycytidine in double-stranded DNA <=> CO2 + Succinate + Formaldehyde + H+ + a 2'-deoxycytidine in double-stranded DNA (rxn56920)